Possible Homo sapiens genes, matched automatically to the figure's text: SLX4, EME1, MUS81, PLK1, ATR, CCNB1, CDC25C, CDK1

Caption: Vpr induces G2/M arrest through activation of the SLX4 complex. (1) Under physiological conditions, inactive MUS81-EME1 interact with the SLX4 scaffold. (2) Upon Vpr expression, PLK1 and VPRBP are recruited to SLX4. (3) PLK1 phosphorylates EME1 while VPRBP causes ubiquitination of MUS81. (4) These posttranslational modifications contribute to activation of SLX4-bound MUS81-EME1 that can process healthy replication forks (RF) in cycling cells. (5) This leads to activation of the ATR signaling pathway and subsequent activation of CHK1. Activated CHK1 provokes inhibitory phosphorylation of CDC25C, leading to inhibition of CCNB1:CDK1 and cell cycle arrest at the G2/M transition. (4′) In addition, ubiquitinated MUS81 molecules are degraded by the proteasome machinery, leading to decreased steady-state levels of MUS81. (5′) Consequently, UFBs are not processed and persist in Mitosis. This possibly contributes to overall G2/M arrest in Vpr expressing cells.
Paper: DNA damage repair machinery and HIV escape from innate immune sensing. Christelle Brégnard, et al. Front Microbiol. 2014;5:176. PMC4001025, FIGURE 1
Pathway figure: Vpr induces G2/M arrest through activation of the SLX4 complex
